lamb4 (ZFIN:ZDB-GENE-021226-2)
Organism: Danio rerio
Type: Gene Ontology causal activity model

Annotated activities:
- lamb4 acts causally upstream of or within glial cell development [PMID 30924555]
- lamb4 acts causally upstream of or within retina development in camera-type eye [PMID 30924555]